Organism: Escherichia coli K-12 MG1655
General function: oxidation-reduction process
Specific function: Could be part of an electron transfer system required for anaerobic carnitine reduction. Could be a 3Fe-4S cluster-containing protein.

## Gene Ontology
Function: 4 iron, 4 sulfur cluster binding; iron ion binding; oxidation-reduction process

Protein: Ferredoxin-like protein FixX (fixX, b0044, UniProt P68646)